Reaction: alpha-N-Acetyl-tyrosyl-valyl-alpha-hydroxylglycine <-> Glyoxylate + alpha-N-Acetyl-tyrosyl-valinamide (SABIO-RK)

Drosophila melanogaster: peptidylamidoglycolate lyase (EC 4.3.2.5), Pal1 (Q9V5E1). Source: Drosophila uses two distinct neuropeptide amidating enzymes, dPAL1 and dPAL2 (PMID 15198673).
  - alpha-N-Acetyl-tyrosyl-valyl-alpha-hydroxylglycine => Glyoxylate + alpha-N-Acetyl-tyrosyl-valinamide; cofactor Cd2+; rate law Michaelis-Menten; recombinant; pH 6.5; Km(alpha-N-Acetyl-tyrosyl-valyl-alpha-hydroxylglycine) 4.5e-05 ± 2e-05 M, concentration(Cd2+) 0.001 M, concentration(alpha-N-Acetyl-tyrosyl-valyl-alpha-hydroxylglycine) 2.5e-06 to 0.0001 M
Drosophila melanogaster: peptidylamidoglycolate lyase (EC 4.3.2.5), Pal2 (Q9W1L5). Source: Drosophila uses two distinct neuropeptide amidating enzymes, dPAL1 and dPAL2 (PMID 15198673).
  - alpha-N-Acetyl-tyrosyl-valyl-alpha-hydroxylglycine => alpha-N-Acetyl-tyrosyl-valinamide + Glyoxylate; cofactor Co2+; rate law Michaelis-Menten; recombinant; pH 7.5; concentration(Co2+) 0.001 M, concentration(alpha-N-Acetyl-tyrosyl-valyl-alpha-hydroxylglycine) 2.5e-06 to 0.0001 M, Km(alpha-N-Acetyl-tyrosyl-valyl-alpha-hydroxylglycine) 0.000238 ± 7e-05 M
Rattus norvegicus: peptidylamidoglycolate lyase (EC 4.3.2.5). Source: Drosophila uses two distinct neuropeptide amidating enzymes, dPAL1 and dPAL2 (PMID 15198673).
  - alpha-N-Acetyl-tyrosyl-valyl-alpha-hydroxylglycine => alpha-N-Acetyl-tyrosyl-valinamide + Glyoxylate; cofactor Cd2+; rate law Michaelis-Menten; recombinant; pH 5.5; concentration(alpha-N-Acetyl-tyrosyl-valyl-alpha-hydroxylglycine) 2.5e-06 to 0.0001 M, Km(alpha-N-Acetyl-tyrosyl-valyl-alpha-hydroxylglycine) 1.3e-05 M, concentration(Cd2+) 0.001 M